PLA2G3 (Homo sapiens): relations recorded in Comparative Toxicogenomics Database
Gene-to-gene relations here were derived automatically, often by joining two papers through a shared chemical. They need not mean that one gene acts on the other.

PLA2G3 has its expression controlled by NOG [PMID 27188386].
PLA2G3 is affected by 1,1,1-Trichloro-2-(o-chlorophenyl)-2-(p-chlorophenyl)ethane [PMID 19371625]; 17beta-estradiol [PMID 23019147]; Lactic Acid [PMID 30851411]; N-methyl-4-phenylpyridinium [PMID 24810058]; aflatoxin B1 [PMID 21641981]; benzo[a]pyrene [PMID 27901495]; bis(2-chloroethyl) sulfide [PMID 25102026]; bisphenol A [PMID 31601247]; carbamazepine [PMID 25979313]; copper(II) sulfate [PMID 19549813]; coumarin [PMID 35688186]; dorsomorphin [PMID 27188386]; entinostat [PMID 26272509, 27188386]; folic acid [PMID 21867686]; fulvestrant [PMID 31601247]; nickel atom [PMID 24768652, 25583101]; sunitinib [PMID 31533062]; temozolomide [PMID 31758290]; urethane [PMID 28818685]; valproic acid [PMID 23179753, 25979313]; vorinostat [PMID 27188386].